hsa-miR-5190
Mus musculus, miRTarBase

Content: experimentally tested microRNA to target interactions; genes are those of the organism named

Weak evidence from HITS-CLIP聽, PMID 24038734 (1):
Fem1a
